# Thogotovirus polymerase subunit PB2
KEGG ortholog K26687
Symbol: PB2
